Reaction: Trypanothione-phenylglyoxal hemithioacetal <-> (R)-S-Mandelyltrypanothione (SABIO-RK)

Trypanosoma cruzi: lactoylglutathione lyase (EC 4.4.1.5).
  - Trypanothione-phenylglyoxal hemithioacetal => (R)-S-Mandelyltrypanothione; recombinant; pH 7, 27 °C; kcat/Km(Trypanothione-phenylglyoxal hemithioacetal) 1.5e+06 M^-1 s^-1, Km(Trypanothione-phenylglyoxal hemithioacetal) 0.000207 ± 2.3e-05 M, kcat 265 ± 31 s^-1